Reaction: alpha-D-glucose 1-phosphate + Amylose = amylose(n-1) + phosphate
Not balanced or not checked.
Compounds:
- alpha-D-glucose 1-phosphate (MNXM1364214; chebi:58601), C6H11O9P, charge -2, SMILES O=P([O-])([O-])O[C@H]1O[C@H](CO)[C@@H](O)[C@H](O)[C@H]1O
- Amylose (MNXM727744; seedM:cpd11735), C6H10O5*2, charge 0, SMILES [*]O[C@H]1O[C@H](CO)[C@@H]([*])[C@H](O)[C@H]1O
- amylose(n-1) (MNXM7062; seedM:cpd16143)
- phosphate (MNXM9; chebi:43474), HO4P, charge -2, SMILES [H]OP(=O)([O-])[O-]

The same reaction in each source database:
- ModelSEED: Phosphate + amylose(n-1) = Glucose-1-phosphate + Amylose

Names: rbs_509

Source identifiers: ModelSEED rxn11163
MetaNetX MNXR136523
